RHEA:42600: prostaglandin G2 + AH2 = prostaglandin H2 + A + H2O

Left side:
- prostaglandin G2 [prostaglandin G2(1−)]: CHEBI:82629; formula C20H31O6, charge -1; SMILES CCCCC[C@@H](/C=C/[C@@H]1[C@@H](C/C=C\CCCC(=O)[O-])[C@@H]2C[C@H]1OO2)OO
- AH2 [hydrogen donor]: CHEBI:17499; formula H2R, charge 0; SMILES [H]*[H]
Right side:
- prostaglandin H2 [prostaglandin H2(1−)]: CHEBI:57405; formula C20H31O5, charge -1; SMILES CCCCC[C@H](O)/C=C/[C@@H]1[C@@H](C/C=C\CCCC(=O)[O-])[C@@H]2C[C@H]1OO2
- A [hydrogen acceptor]: CHEBI:13193; formula R, charge 0; SMILES *
- H2O [water]: CHEBI:15377; formula H2O, charge 0; SMILES O
Reaction SMILES (left to right): CCCCC[C@@H](/C=C/[C@@H]1[C@@H](C/C=C\CCCC(=O)[O-])[C@@H]2C[C@H]1OO2)OO.[H]*[H]>>CCCCC[C@H](O)/C=C/[C@@H]1[C@@H](C/C=C\CCCC(=O)[O-])[C@@H]2C[C@H]1OO2.*.[H]O[H]
Status: approved, chemically balanced.
Cross-references: Reactome R-HSA-140359.3; Reactome R-HSA-2309773.8

Enzymes curated in Swiss-Prot (16 proteins, 10 organisms):
- Homo sapiens (Human): PTGS1, Prostaglandin G/H synthase 1 (P23219; physiological direction left-to-right; experimental; PMID:7947975); PTGS2, Prostaglandin G/H synthase 2 (P35354; physiological direction left-to-right; experimental; PMID:22942274, PMID:7592599, PMID:7947975, PMID:9261177)
- Mus musculus (Mouse): Ptgs1, Prostaglandin G/H synthase 1 (P22437; physiological direction left-to-right; by similarity); Ptgs2, Prostaglandin G/H synthase 2 (Q05769; physiological direction left-to-right; experimental; PMID:12244105, PMID:22942274)
- Ovis aries (Sheep): PTGS1, Prostaglandin G/H synthase 1 (P05979; physiological direction left-to-right; experimental; PMID:7947975); PTGS2, Prostaglandin G/H synthase 2 (P79208; physiological direction left-to-right; experimental; PMID:10438452)
- Bos taurus (Bovine): PTGS1, Prostaglandin G/H synthase 1 (O62664; physiological direction left-to-right; by similarity); PTGS2, Prostaglandin G/H synthase 2 (O62698; physiological direction left-to-right; by similarity)
- Canis lupus familiaris (Dog) (Canis familiaris): PTGS1, Prostaglandin G/H synthase 1 (Q8HZR1; physiological direction left-to-right; by similarity)
- Cavia porcellus (Guinea pig): PTGS2, Prostaglandin G/H synthase 2 (P70682; physiological direction left-to-right; by similarity)
- Equus caballus (Horse): PTGS2, Prostaglandin G/H synthase 2 (O19183; physiological direction left-to-right; by similarity)
- Neogale vison (American mink) (Mustela vison): PTGS2, Prostaglandin G/H synthase 2 (O62725; physiological direction left-to-right; by similarity)
- Oryctolagus cuniculus (Rabbit): PTGS2, Prostaglandin G/H synthase 2 (O02768; physiological direction left-to-right; by similarity); PTGS1, Prostaglandin G/H synthase 1 (O97554; physiological direction left-to-right; by similarity)
- Rattus norvegicus (Rat): Ptgs2, Prostaglandin G/H synthase 2 (P35355; physiological direction left-to-right; by similarity); Ptgs1, Prostaglandin G/H synthase 1 (Q63921; physiological direction left-to-right; by similarity)

Literature: PMID:22942274, PMID:7947975, PMID:7592599, PMID:12244105
